Organism: Pseudomonas aeruginosa PAO1
Location: Cytoplasmic
General function: oxidation-reduction process
Specific function: oxidoreductase activity, acting on paired donors, with incorporation or reduction of molecular oxygen

Protein: hypothetical protein (PA1186)